Stress assemblies and the inhibition of trafficking in the early secretory pathway
Membrane-Bound Meet Membraneless in Health and Disease. Chujun Zhang, et al. Cells. 2019 Sep;8(9):1000. PMC6770257, F1

Stress assemblies and the inhibition of trafficking in the early secretory pathway. In growing conditions, COPII (Coatomer complex II) coated vesicles (blue) bud from ER (budding yeast) and ER Exit Sites (ERES) (Drosophila S2 cells) whereas COPI (Coatomer complex I) coated vesicles (red) bud from the Golgi. (A): In yeast, a subset of secretory transport mutants causes inhibition of trafficking in the early secretory pathway and leads to the formation of multiple P-bodies. These mutants are more sensitive to salt leading to an increase of calcium in the cytoplasm and triggering the formation of specific P-bodies containing Pat1 and Scd6 in a calmodulin dependent manner. (B): In Drosophila S2 cells, the nutrient stress of amino acid starvation also inhibits protein transport in the early secretory pathway and leads to the formation of Sec bodies. Amino-acid starvation appears to lead to dPARP16 activation that MARylates the Sec16 SRDC (Serum Responsive Domain Conserved) leading to Sec body formation. Whether Ca++ imbalance is also important remains to be established.

Candidate Drosophila melanogaster genes, from OCR of the figure and alias matching: Arf1, ca, Sec16
